# Cobalamin regulon

Organism: Ralstonia eutropha H16
Source: RegPrecise 3
Regulator type: RNA regulatory element
Size: 7 genes in 1 operons
Method: comparative genomics reconstruction; positions are relative to the first gene's start codon

Regulated operons:
Operon btuB-btuC-btuD-btuR-cobT-cobS-cobC
  Element: ACCGGCCACACGCCA... at -219 (score 24.1)
  btuB (H16_A2972): Outer membrane vitamin B12 receptor BtuB
  btuC (H16_A2971): Vitamin B12 ABC transporter, permease component BtuC
  btuD (H16_A2970): Vitamin B12 ABC transporter, ATPase component BtuD
  btuR (H16_A2969): Cob(I)alamin adenosyltransferase (EC 2.5.1.17)
  cobT (H16_A2968): Nicotinate-nucleotide--dimethylbenzimidazole phosphoribosyltransferase (EC 2.4.2.21)
  cobS (H16_A2967): Cobalamin synthase
  cobC (H16_A2966): Alpha-ribazole-5'-phosphate phosphatase (EC 3.1.3.73)

Biological process: Cobalamin biosynthesis
Effector: Adenosylcobalamin
Regulator family: RF00174
Regulog: Cobalamin - Ralstonia
